cinnamaldehyde
organism not stated, Comparative Toxicogenomics Database, MeSH C012843

Cinnamaldehyde results in increased activity of protein:
- NFE2L2 (PMID 18482591)
- TRPA1 (PMID 17237762)
- TRPV3 (PMID 19135721)

Cinnamaldehyde analog results in decreased activity of protein:
- DUSP3, PTPN1 (PMID 12186556)

Cinnamaldehyde results in decreased susceptibility to protein:
- TNF (PMID 22023385)

Cinnamaldehyde binds to protein:
- TRPA1 (PMID 17237762)

Interactions in context:
- cinnamaldehyde inhibits the reaction [TNF protein results in increased expression of CXCL8 protein] (PMID 19000754)
- cinnamaldehyde inhibits the reaction [TNF protein results in increased expression of ICAM1 mRNA] (PMID 18304597)
- cinnamaldehyde inhibits the reaction [TNF protein results in increased expression of ICAM1 protein] (PMID 18304597)
- cinnamaldehyde inhibits the reaction [IL1B protein results in increased abundance of Dinoprostone] (PMID 18310904)
- cinnamaldehyde inhibits the reaction [IL1B protein results in increased expression of TRPV4 mRNA] (PMID 18310904)
- cinnamaldehyde inhibits the reaction [IL1B protein results in increased expression of TRPV4 protein] (PMID 18310904)
- cinnamaldehyde inhibits the reaction [TNF protein results in increased degradation of NFKBIA protein] (PMID 18304597)
- cinnamaldehyde inhibits the reaction [TNF protein affects the localization of RELA protein] (PMID 18304597)
- zinc protoporphyrin inhibits the reaction [cinnamaldehyde inhibits the reaction [TNF protein affects the localization of RELA protein]] (PMID 18304597)
- cinnamaldehyde inhibits the reaction [TNF protein results in increased expression of VCAM1 mRNA] (PMID 18304597)
- cinnamaldehyde inhibits the reaction [TNF protein results in increased expression of VCAM1 protein] (PMID 18304597)
- cinnamaldehyde binds to and results in increased activity of TRPA1 protein (PMID 17942619, 18060696, 18838811)
- Menthol inhibits the reaction [cinnamaldehyde results in increased activity of TRPA1 protein] (PMID 17237762)

Effects on cell and tissue processes:
- cinnamaldehyde affects negative regulation of cell population proliferation, in Skin, Tumor Cells, Cultured (PMID 22426997)
